ZNRF2 (Homo sapiens): relations recorded in PhosphoSitePlus

ZNRF2 has its phosphorylation controlled by MTOR [PMID 19651622, 20068231, 20686112, 21406692, 21712546, 21983960 and 14 more].